MNXR177467: RXN-9373.c

Reaction: S-adenosyl-L-homocysteine (MNXM1102167) + 7-deoxyloganin (MNXM6965) = S-adenosyl-L-methionine (MNXM1363767) + 7-deoxyloganate (MNXM5578)
Mass and charge balanced.
Compounds:
- S-adenosyl-L-homocysteine (MNXM1102167; chebi:57856), C14H20N6O5S, charge 0, SMILES NC1=NC=NC2=C1N=CN2[C@@H]1O[C@H](CSCC[C@H]([NH3+])C(=O)[O-])[C@@H](O)[C@H]1O
- 7-deoxyloganin (MNXM6965; chebi:18370), C17H26O9, charge 0, SMILES COC(=O)C1=CO[C@@H](O[C@@H]2O[C@H](CO)[C@@H](O)[C@H](O)[C@H]2O)[C@H]2[C@@H]1CC[C@@H]2C
- S-adenosyl-L-methionine (MNXM1363767; chebi:59789), C15H23N6O5S, charge 1, SMILES C[S+](CC[C@H]([NH3+])C(=O)[O-])C[C@H]1O[C@@H](N2C=NC3=C2N=CN=C3N)[C@H](O)[C@@H]1O
- 7-deoxyloganate (MNXM5578; chebi:76844), C16H23O9, charge -1, SMILES C[C@H]1CC[C@@H]2C(C(=O)[O-])=CO[C@@H](O[C@@H]3O[C@H](CO)[C@@H](O)[C@H](O)[C@H]3O)[C@@H]21
EC numbers: 2.1.1.-

The same reaction in each source database:
- ModelSEED rxn25526 (RXN-9373.c): S-Adenosyl-L-methionine + 7-Deoxyloganate = S-Adenosyl-homocysteine + Deoxyloganin
